L-valine biosynthesis in Populus euphratica (Euphrates poplar)

Class: Amino-acid biosynthesis

Sub-pathway: L-valine from pyruvate
Step 2 of 4: Ketol-acid reductoisomerase, chloroplastic, UniProt P84534, EC 1.1.1.86
  (2R)-2,3-dihydroxy-3-methylbutanoate + NADP(+) = (2S)-2-acetolactate + NADPH + H(+) [RHEA:22068]
  (2R,3R)-2,3-dihydroxy-3-methylpentanoate + NADP(+) = (S)-2-ethyl-2-hydroxy-3-oxobutanoate + NADPH + H(+) [RHEA:13493]
  Cofactors: Mg(2+)
  Location: Plastid, chloroplast
